MNXR164853: reaction in the MetaNetX namespace

Reaction: S-adenosyl-L-homocysteine + H(+) + pederin = S-adenosyl-L-methionine + pseudopederin
Mass and charge balanced.
Compounds:
- S-adenosyl-L-homocysteine (MNXM1102167; chebi:57856), C14H20N6O5S, charge 0, SMILES NC1=NC=NC2=C1N=CN2[C@@H]1O[C@H](CSCC[C@H]([NH3+])C(=O)[O-])[C@@H](O)[C@H]1O
- H(+) (MNXM1; mnx:PROTON), H, charge 1, SMILES [H+]
- pederin (MNXM73019; chebi:78591), C25H45NO9, charge 0, SMILES C=C1C[C@](OC)([C@H](O)C(=O)N[C@@H](OC)[C@@H]2C[C@@H](O)C(C)(C)[C@@H](C[C@@H](COC)OC)O2)O[C@H](C)[C@@H]1C
- S-adenosyl-L-methionine (MNXM1363767; chebi:59789), C15H23N6O5S, charge 1, SMILES C[S+](CC[C@H]([NH3+])C(=O)[O-])C[C@H]1O[C@@H](N2C=NC3=C2N=CN=C3N)[C@H](O)[C@@H]1O
- pseudopederin (MNXM819407; metacycM:CPD-22182), C24H43NO9, charge 0, SMILES C=C1C[C@](O)([C@H](O)C(=O)N[C@@H](OC)[C@@H]2C[C@@H](O)C(C)(C)[C@@H](C[C@@H](COC)OC)O2)O[C@H](C)[C@@H]1C

The same reaction in each source database:
- MetaCyc RXN-20492: S-adenosyl-L-methionine + pseudopederin => S-adenosyl-L-homocysteine + pederin + H+
